Staphyloxanthin biosynthesis in Staphylococcus aureus (strain NCTC 8325 / PS 47)

Class: Carotenoid biosynthesis

Sub-pathway: staphyloxanthin from farnesyl diphosphate
Member: 4,4'-diaponeurosporen-aldehyde dehydrogenase, gene aldH1 (SAOUHSC_02142), UniProt Q2FWX9, EC 1.2.1.-
  4,4'-diaponeurosporenal + NAD(+) + H2O = 4,4'-diaponeurosporenoate + NADH + 2 H(+) [RHEA:42384] PMID:22535955
  Function: Involved in the biosynthesis of the yellow-orange carotenoid staphyloxanthin, which plays a role in the virulence via its protective function against oxidative stress. Catalyzes the oxidation of 4,4'-diaponeurosporen-4-al to yield 4,4'-diaponeurosporenoic acid.
  Evidence for the pathway: experimental (PMID:22535955)
Step 1 of 5: 4,4'-diapophytoene synthase, gene crtM (SAOUHSC_02879), UniProt Q2FV59, EC 2.5.1.96
  2 (2E,6E)-farnesyl diphosphate = 15-cis-4,4'-diapophytoene + 2 diphosphate [RHEA:31547] PMID:12426357, PMID:16269684
  Cofactors: Mg(2+)
  Function: Involved in the biosynthesis of the yellow-orange carotenoid staphyloxanthin, which plays a role in the virulence via its protective function against oxidative stress. Catalyzes the head-to-head condensation of two molecules of farnesyl diphosphate (FPP) into the colorless C(30) carotenoid 4,4'-diapophytoene (dehydrosqualene).
  Evidence for the pathway: experimental (PMID:22535955)
Step 2 of 5: 4,4'-diapophytoene desaturase (4,4'-diaponeurosporene-forming), gene crtN (SAOUHSC_02877), UniProt Q2FV60, EC 1.3.8.-
  15-cis-4,4'-diapophytoene + 3 FAD + 3 H(+) = all-trans-4,4'-diaponeurosporene + 3 FADH2 [RHEA:42800]
  Function: Involved in the biosynthesis of the yellow-orange carotenoid staphyloxanthin, which plays a role in the virulence via its protective function against oxidative stress. Catalyzes three successive dehydrogenation reactions that lead to the introduction of three double bonds into 4,4'-diapophytoene (dehydrosqualene), with 4,4'-diapophytofluene and 4,4'-diapo-zeta-carotene as intermediates, and 4,4'-diaponeurosporene (the major deep-yellow pigment in staphylococci strains) as the end product.
  Evidence for the pathway: experimental (PMID:22535955)
Step 3 of 5: 4,4'-diaponeurosporene oxygenase, gene crtP (SAOUHSC_02881), UniProt Q2FV57, EC 1.14.99.-
  all-trans-4,4'-diaponeurosporene + 2 AH2 + 2 O2 = 4,4'-diaponeurosporenal + 2 A + 3 H2O [RHEA:56104] PMID:15933032
  Cofactors: FAD
  Function: Involved in the biosynthesis of the yellow-orange carotenoid staphyloxanthin, which plays a role in the virulence via its protective function against oxidative stress (PubMed:15933032, PubMed:22535955). Catalyzes the oxidation of the terminal methyl side group of 4,4'-diaponeurosporene to form 4,4'-diaponeurosporen-4-al (PubMed:15933032, PubMed:22535955).
  Evidence for the pathway: experimental (PMID:22535955)
Step 4 of 5: 4,4'-diaponeurosporenoate glycosyltransferase, gene crtQ (SAOUHSC_02880), UniProt Q2FV58, EC 2.4.1.-
  Location: Cell membrane; Multi-pass membrane protein
  Function: Catalyzes the glycosylation of 4,4'-diaponeurosporenoate, i.e. the esterification of glucose at the C1'' position with the carboxyl group of 4,4'-diaponeurosporenic acid, to form glycosyl-4,4'-diaponeurosporenoate. This is a step in the biosynthesis of staphyloxanthin, an orange pigment present in most staphylococci strains (By similarity).
Step 5 of 5: Glycosyl-4,4'-diaponeurosporenoate acyltransferase, gene crtO (SAOUHSC_02882), UniProt Q2FV56, EC 2.3.1.-
  Location: Cell membrane; Single-pass membrane protein
  Function: Catalyzes the acylation of glycosyl-4,4'-diaponeurosporenoate, i.e. the esterification of glucose at the C6'' position with the carboxyl group of the C(15) fatty acid 12-methyltetradecanoic acid, to yield staphyloxanthin. This is the last step in the biosynthesis of this orange pigment, present in most staphylococci strains (By similarity).
